Ptgs2os (MGI:MGI:2443180)
Organism: Mus musculus
Type: Gene Ontology causal activity model

Annotated activities:
- Ptgs2os acts causally upstream of or within negative regulation of transcription by RNA polymerase II [PMID 23907535]
- Ptgs2os acts causally upstream of or within negative regulation of toll-like receptor signaling pathway (occurs in bone marrow macrophage) [PMID 23907535]
- Ptgs2os has protein binding; input Hnrnpa2b1 [PMID 23907535]
- Ptgs2os has protein binding; input Hnrnpab [PMID 23907535]
Other statements:
- Ptgs2os (located in cytosol (part of bone marrow macrophage)) [PMID 23907535]
- Ptgs2os (located in nucleus (part of bone marrow macrophage)) [PMID 23907535]